enterobactin efflux transporter EntS (Enterobactin exporter entS, entS, UniProt P24077)

Organism: Escherichia coli K-12

Function
Involved in siderophore transport. Exports the siderophore enterobactin out of the cell.

Transport
enterobactin: Cytosol => Periplasmic Space; transporter in Inner Membrane